WANG_CBP60G-1_24H_INOCULATION-PSM-ES4326_UP
Arabidopsis thaliana, PlantGSEA

Up-regulated-Expression profile of cbp60g-1 at 24 hours after inoculation of Psm ES4326 (TableS1 PubmedID:18842091)

Collection: Literature

Genes (299):
PCR2, GSTF3, AT2G41410, MKK7, AT5G48570, J11, GH9C1, CRK36, IDH1, LOX3, CARAB-AK-LYS, GSTU7, AT1G65500, AT2G26190, AT4G38250, AT5G41950, AT2G18680, CRK6, AT1G29950, BCB, AT2G36690, AIG1, ZFP8, CML42, AT4G20150,
IAA2, CYSD1, BCAT-2, GSH2, CYP82C3, MYB108, UGT74B1, SULTR3;1, PMR5, HSP90.1, MAPR3, WRKY40, AZI1, ERF2, CXE17, CPN10, AT5G08240, PMEPCRA, NRAMP1, CIB22, AT4G33540, SAR2, RPT3, NHL3, G3Pp4,
CAD1, RCN1, ALD1, SCL8, MKK4, OPR3, ERF5, BAP2, AT2G19790, CDI, TMN1, AKR2B, CSD2, CTF2B, AT2G03470, AT2G20790, XTH4, MAGO, WRKY58, AT3G09440, CYP79B3, AT4G24370, HSP23.6-MITO, AT1G09200, FLA9,
LOX1, LOS2, APR1, RBP45B, TRX5, MYB34, CHI, EXO, AT2G43620, EP3, AT1G10585, CSD1, GRX480, AT4G39670, WRKY22, AT2G41090, CB5-C, BG3, AOX1A, GSTU1, PDIL1-1, AT3G59930, DREB2B, AT4G37830, RLP52,
AT4G27570, PP2AA3, AT5G20030, TT4, MTO1, PAF1, AT2G29500, NIT4, NRT1.1, EDR1, MSS3, XBAT34, AT4G27280, AT4G17470, AT3G48070, ERD6, AIG2, MPK4, AGC2-1, HMG1, CAD5, ERF4, WRKY29, ATPMEPCRB, CZF1,
AT2G28510, WR3, AT4G26410, AT4G01700, JR1, ORS1, ENODL17, ILL6, AT4G24350, UCP5, CYP71A13, UGT76E12, CYP81G1, SOUL-1, AT2G28400, LP1, CYP82C2, NFU4, GRXS13, AT2G23090, AT1G67350, HSP17.6II, PR5, AT4G38540, CYP83A1,
ERF-1, AT1G80040, GSTU4, AT4G26400, GSTU5, LCR69, ADNT1, CYP81F2, IAGLU, PDF1.2, AT1G54010, AT2G19310, AT3G47800, AT5G39670, ZAT6, RABA1d, PGK, AGP18, ECT2, GSL11, AT5G60800, AT4G32930, VHA-C3, CYSC1, TUB6,
AT1G47830, GSTU13, XTH6, FAD3, CCS, BTI1, AT2G14290, PME1, BGLU45, AT2G32150, CKB2, PTB1, ATR2, FIB2, PDX1L4, BI1, AT2G16510, RIPK, RHA3A, AT1G08050, LHCB2.3, STZ, PGIP1, AT4G15610, GDH2,
AT4G13790, TSB2, CYP79B2, TSB1, EIF4A-III, AT4G24340, AT3G16330, VHA-A, MSRB7, TAFII15, LAP1, RAP2.6, CDPK2, PMZ, SYP121, FTA, ILR1, GolS1, MAT3, ATDAD1, AT4G22470, WRKY66, AT3G12390, APS3, XLG1,
PUX4, EDA9, AT5G19110, LTP2, SAG21, AAC2, AT5G52760, STP4, RHA1B, WRKY53, HSP17.6A, AT1G21610, AT3G62780, MYB77, RMA1, AT2G46170, UGT76B1, AT3G18050, SDF2, HB2, SPR1, AT5G65360, SRC2, SIR, PAD3,
ADK1, STH, EDS5, ABCG35, CBL3, CLH1, HSP17.4, AT1G67360, CYP707A1, HSP70, TPS10, GAMMA CA3, NRT1.8, XTR6, SKP1, AT2G39980, EMB2719, WRKY59, XTH10, ZAC, NPR1, PBS3, AT2G18210, GLYI4, AT1G15670,
GAE3, AT2G04400, PMR6, LHT7, ARF1A1C, ChlAKR, AOS, SKIP5, PR4, ACA2, AIR3, AT2G17500, PAA1, VHA-A3, AT5G19890, PRA1.B4, AT5G05010, SOT12, MYB29, AT1G11050, AT4G15475, LHCB4.3, DIR1, AT1G03220
